LPS lipid A biosynthesis in Ruegeria pomeroyi (strain ATCC 700808 / DSM 15171 / DSS-3) (Silicibacter pomeroyi)

Class: Bacterial outer membrane biogenesis

Member: Bifunctional protein GlmU, gene glmU (SPO2797), UniProt Q5LPQ1, EC 2.7.7.23, 2.3.1.157
  alpha-D-glucosamine 1-phosphate + acetyl-CoA = N-acetyl-alpha-D-glucosamine 1-phosphate + CoA + H(+) [RHEA:13725]
  N-acetyl-alpha-D-glucosamine 1-phosphate + UTP + H(+) = UDP-N-acetyl-alpha-D-glucosamine + diphosphate [RHEA:13509]
  Cofactors: Mg(2+)
  Location: Cytoplasm
  Function: Catalyzes the last two sequential reactions in the de novo biosynthetic pathway for UDP-N-acetylglucosamine (UDP-GlcNAc). The C-terminal domain catalyzes the transfer of acetyl group from acetyl coenzyme A to glucosamine-1-phosphate (GlcN-1-P) to produce N-acetylglucosamine-1-phosphate (GlcNAc-1-P), which is converted into UDP-GlcNAc by the transfer of uridine 5-monophosphate (from uridine 5-triphosphate), a reaction catalyzed by the N-terminal domain.
  Evidence for the pathway: by sequence model
Member: Lipid-A-disaccharide synthase, gene lpxB (SPO1675), UniProt Q5LSU1, EC 2.4.1.182
  a lipid X + a UDP-2-N,3-O-bis[(3R)-3-hydroxyacyl]-alpha-D-glucosamine = a lipid A disaccharide + UDP + H(+) [RHEA:67828]
  Function: Condensation of UDP-2,3-diacylglucosamine and 2,3-diacylglucosamine-1-phosphate to form lipid A disaccharide, a precursor of lipid A, a phosphorylated glycolipid that anchors the lipopolysaccharide to the outer membrane of the cell.
  Evidence for the pathway: by sequence model
Member: UDP-3-O-acylglucosamine N-acyltransferase, gene lpxD (SPO1930), UniProt Q5LS40, EC 2.3.1.191
  a UDP-3-O-[(3R)-3-hydroxyacyl]-alpha-D-glucosamine + a (3R)-hydroxyacyl-[ACP] = a UDP-2-N,3-O-bis[(3R)-3-hydroxyacyl]-alpha-D-glucosamine + holo-[ACP] + H(+) [RHEA:53836]
  Evidence for the pathway: by sequence model
